3-(4-Deoxy-beta-D-gluc-4-enuronosyl)-N-acetyl-D-glucosamine (cpd02913) in ModelSEED biochemistry

formula C14H20NO11, charge -1, mass 378.0; SMILES CC(=O)N[C@@H]1[C@@H](O[C@@H]2OC(C(=O)[O-])=C[C@H](O)[C@H]2O)[C@H](O)[C@@H](CO)O[C@H]1O; InChIKey DLGJWSVWTWEWBJ-UCFDOFRFSA-M

Synonyms: 2-acetamido-2-deoxy-3-O-(4-deoxy-alpha-L-threo-hex-4-enopyranuronosyl)-D-glucopyranose; 3-(4-Deoxy-alpha-L-threo-hex-4-enopyranosyluronic acid)-2-acetamido-2-deoxy-D-glucose; 3-(4-deoxy-alpha-L-threo-hex-4-enopyranosyluronic acid)-2-acetamido-2-deoxy-D-glucose; 3-(4-deoxy-beta-D-gluc-4-enuronosyl)-N-acetyl-D-glucosamine(1-); 4-deoxy-beta-D-gluc-4-enuronosyl-(1,3)-N-acetyl-D-glucosamine; 4-deoxy-beta-D-gluc-4-enuronosyl-(1->3)-N-acetyl-D-glucosamine; beta-D-4-deoxy-Delta(4)-GlcA-(1->3)-D-GlcNAc(1-); beta-D-4-deoxy-Delta(4)-GlcA-(1->3)-beta-D-GlcNAc(1)

KEGG C04794; MetaCyc CPD-13473; ChEBI 132151, 63280; BiGG ha_pre1

Formed in:
- Hyaluronate => H2O + 3-(4-Deoxy-beta-D-gluc-4-enuronosyl)-N-acetyl-D-glucosamine (rxn06170, EC 4.2.2.1)
- Hyaluronan <=> 3-(4-Deoxy-beta-D-gluc-4-enuronosyl)-N-acetyl-D-glucosamine (rxn44955, EC 4.2.2.1)
- [hyaluronan](n) <=> H2O + 3-(4-Deoxy-beta-D-gluc-4-enuronosyl)-N-acetyl-D-glucosamine (rxn52918)
Consumed in:
- H2O + 3-(4-Deoxy-beta-D-gluc-4-enuronosyl)-N-acetyl-D-glucosamine => N-Acetyl-D-glucosamine + 5-Dehydro-4-deoxy-D-glucuronate (rxn42591, EC 3.2.1.179)
- H2O + 3-(4-Deoxy-beta-D-gluc-4-enuronosyl)-N-acetyl-D-glucosamine <=> N-Acetyl-beta-D-galactosamine + 5-keto-4-deoxyuronate (rxn50017)